Organism: Rhizobium leguminosarum bv. viciae 3841
Source: RegPrecise 3
Regulator type: RNA regulatory element
Size: 7 genes in 1 operons
Method: comparative genomics reconstruction; positions are relative to the first gene's start codon

Regulated operons:
- uctB-uctP-uctA-amt3-amt4-ucaA-ucaB. Element: GAGTTGGTGGCTAGG... at -182 (score 75.2). Genes: uctB (pRL90288): Urea carboxylase-related ABC transporter, periplasmic substrate-binding protein; uctP (pRL90289): Urea carboxylase-related ABC transporter, permease protein; uctA (pRL90290): Urea carboxylase-related ABC transporter, ATPase protein; amt3 (pRL90291): Urea carboxylase-related aminomethyltransferase (EC 2.1.2.10); amt4 (pRL90292): Urea carboxylase-related aminomethyltransferase (EC 2.1.2.10); ucaA (pRL90293): Urea carboxylase (EC 6.3.4.6) # [Carbamoyl-phosphate synthase large chain (EC 6.3.5.5), ATP binding domain/Biotin carboxylase (EC 6.3.4.14)/Allophanate hydrolase 2 subunit 2 (EC 3.5.1.54)/Allophanate hydrolase 2 subunit 1 (EC 3.5.1.54)/Biotin carboxyl ...; ucaB (pRL90294): Allophanate hydrolase (EC 3.5.1.54).

Regulon: ykkC-yxkD regulon
Biological process: Multidrug resistance
Regulator family: RF00442
Regulog: ykkC-yxkD - Rhizobiales
